Pathway figure: Adapting T Cell Receptor Ligand Discrimination Capability via LAT
Paper: Adapting T Cell Receptor Ligand Discrimination Capability via LAT. Wan-Lin Lo, et al. Front Immunol. 2021;12:673196. PMC8085316, F2
Possible Homo sapiens genes, matched automatically to the figure's text: LCK, LAT, AN

Caption: Illustration of kinetic proofreading steps. (A) Forms of LCK. LCK can exist as coreceptor-bound form or free form. The yellow circle represents the phosphorylated tyrosine residues. (B) oreceptor scanning model. After the TCR is engaged with pMHC, the TCR scans through coreceptors (CD4 or CD8) to find a coreceptor that is bound to active LCK. Engagement with an LCK-bound coreceptor may promote TCR sensitivity toward the weak ligand stimulation. The time involved to search for a LCK-bound coreceptor may function as a kinetic proofreading step. (C) Two unique features of LAT. Recent studies have revealed two unique features of LAT: 1) the PIPRSP motif in LAT can bind to SH3 domain of LCK (a); 2) LAT Y132 is a very poor substrate for ZAP-70 (b), because its preceding residue is a glycine. In contrast, other three tyrosine residues (Y171, Y191, Y226) are good ZAP-70 substrates because they all have acidic amino acid at the -1 positions. (D) Coreceptor-bound Lck has dual functions. LCK functions as both a kinase and a scaffold protein. As a kinase, LCK phosphorylates tyrosine residues of ITAM motifs in CD3 and ζ-chains. Doubly-phosphorylated ITAM motifs create the docking site for kinase ZAP-70. The recruited ZAP-70 is further phosphorylated by LCK and becomes activated. As a scaffold protein, the LCK SH2 domain binds to phosphorylated Y319 in ZAP-70 to promote continued LCK activity and ZAP-70 activity. LCK can also interact with LAT to actively recruit LAT to the pMHC engaged TCR complex. This active recruitment is mediated through LCK SH3 domain and LAT PIPRSP motif. The active recruitment of LAT to the proximity of pMHC-engaged TCR supports TCR sensitivity toward weak ligand stimulation. (E) LAT Y132 has a slow phosphorylation kinetics. On the contrary, Y171, Y191, Y226 in LAT have fast phosphorylation rates promoted by ZAP-70. (F) LAT Y132-PLCγ1 activation is a kinetic proofreading bottleneck. The adaptor protein LAT has five tyrosine residues, which are ZAP-70 substrates. Among these tyrosines, Y127, Y171, Y191 and Y226 all have either glutamate or aspartate at the -1 position, providing better binding to ZAP-70 substrate recognition site through an electrostatic selection mechanism. Therefore, these four tyrosine residues have faster phosphorylation kinetics mediated by ZAP-70. In contrast, LAT Y132 has a glycine residue at the -1 position, making Y132 a poor substrate to ZAP-70. This feature causes Y132 to have very slow phosphorylation kinetics relative to the other tyrosine residues in LAT. The slow phosphorylation of Y132 ensures that the PLCγ1 pathway is the last to be activated. PLCγ1 activation, a key event in T cell signaling events, may represent the last step in the chain of kinetic proofreading steps. The yellow circle represents the phosphorylated tyrosine residues and the gray circle represents the unphosphorylated tyrosine residues.
